# hsa-miR-7848-3p

Organism: Homo sapiens
Source: miRTarBase
Content: experimentally tested microRNA to target interactions; genes are those of the organism named

Weak evidence from HITS-CLIP, PMID 19536157 (3):
- ZNF281 (zinc finger protein 281)
- UBD (ubiquitin like modifier D)
- BKGD (beta-keto-L-gulonate decarboxylase)

Weak evidence from HITS-CLIP, PMID 23824327 (9):
AAK1, DTHD1, KCNN1, MDN1, MTFR1L, PHF13, SPRY4, USHBP1, WEE2

Weak evidence from PAR-CLIP, HITS-CLIP, PMID 21572407 (1):
BCL2L11

Weak evidence from PAR-CLIP, PMID 21572407 (6):
- ARSK (arylsulfatase family member K)
- CRLF3 (cytokine receptor like factor 3)
- CSRNP3 (cysteine and serine rich nuclear protein 3)
- RORA (RAR related orphan receptor A)
- RRAS2 (RAS related 2)
- ZNF223 (zinc finger protein 223)

Weak evidence from PAR-CLIP, PMID 22012620 (2):
- STS (steroid sulfatase)
- GSS (glutathione synthetase)

Weak evidence from PAR-CLIP, PMID 22291592 (1):
MAST3

Weak evidence from PAR-CLIP, PMID 23446348 (4):
GPCPD1, KLHL42, NR2C2, PAFAH1B2

Weak evidence from PAR-CLIP, PMID 23592263 (3):
MIER3 MTMR4 RGL2

Weak evidence from PAR-CLIP, PMID 26701625 (1):
UBE2S
